iCN718: Pyrimidine metabolism
Organism: Acinetobacter baumannii AYE
27 reactions and 15 genes.

1. Deoxyuridine phosphorylase (DURIPP), EC 2.4.2.3, 2.4.2.1, 2.4.2.4, 2.4.2.2
   Deoxyuridine + Phosphate => 2-Deoxy-D-ribose 1-phosphate + Uracil  (cytosol)

2. Cytosine deaminase (CSND), EC 3.5.4.1
   Cytosine + H2O + H+ <=> Ammonium + Uracil  (cytosol)

3. Uracil phosphoribosyltransferase (UPPRT), EC 2.4.2.9
   5-Phospho-alpha-D-ribose 1-diphosphate + Uracil <=> Diphosphate + UMP C9H11N2O9P  (cytosol)
   Genes: ABAYE_RS15190

4. 5'-nucleotidase (UMP) (NTD2), EC 3.1.3.5
   H2O + UMP C9H11N2O9P => Phosphate + Uridine  (cytosol)
   Genes: ABAYE_RS05690 or ABAYE_RS09695

5. Pseudouridylate synthase (PSUDS)
   2 H+ + Alpha-D-Ribose 5-phosphate + Uracil <=> H2O + Pseudouridine 5 phosphate C9H11N2O9P  (cytosol)
   Genes: ABAYE_RS07615

6. 5-Methylcytosine aminohydrolase (MCSNAH), EC 3.5.4.1
   5-Methylcytosine + H2O + H+ => Ammonium + Thymine C5H6N2O2  (cytosol)

7. 5'-nucleotidase (CMP) (NTD4), EC 3.1.3.5, 3.1.3.91
   CMP C9H12N3O8P + H2O => Cytidine + Phosphate  (cytosol)
   Genes: ABAYE_RS05690 or ABAYE_RS09695

8. Cytidine deaminase (CYTD), EC 3.5.4.5
   Cytidine + H2O + H+ => Ammonium + Uridine  (cytosol)

9. 5'-nucleotidase (dCMP) (NTD3), EC 3.1.3.5, 3.1.3.89
   DCMP C9H12N3O7P + H2O => Deoxycytidine + Phosphate  (cytosol)
   Genes: ABAYE_RS05690 or ABAYE_RS09695

10. 5'-nucleotidase (dTMP) (NTD5), EC 3.1.3.35, 3.1.3.89, 3.1.3.5
   DTMP C10H13N2O8P + H2O => Phosphate + Thymidine C10H14N2O5  (cytosol)
   Genes: ABAYE_RS05690 or ABAYE_RS09695

11. Thymidine phosphorylase (TMDPP), EC 2.4.2.4, 2.4.2.2
   Phosphate + Thymidine C10H14N2O5 => 2-Deoxy-D-ribose 1-phosphate + Thymine C5H6N2O2  (cytosol)

12. Cytidylate kinase (CMP) (CYTK1), EC 2.7.4.25, 2.7.4.14
   ATP C10H12N5O13P3 + CMP C9H12N3O8P <=> ADP C10H12N5O10P2 + CDP C9H12N3O11P2  (cytosol)
   Genes: ABAYE_RS10535

13. Nucleoside-diphosphate kinase (ATP:CDP) (NDPK3), EC 2.7.4.6
   ATP C10H12N5O13P3 + CDP C9H12N3O11P2 <=> ADP C10H12N5O10P2 + CTP C9H12N3O14P3  (cytosol)
   Genes: ABAYE_RS16260

14. DCTP deaminase (DCTPD2), EC 3.5.4.13
   CTP C9H12N3O14P3 + H2O + H+ => Ammonium + UTP C9H11N2O15P3  (cytosol)
   Genes: ABAYE_RS15080

15. Nucleoside triphosphate pyrophosphorylase (utp) (NTPP8), EC 3.6.1.8, 3.6.1.9
   H2O + UTP C9H11N2O15P3 => H+ + Diphosphate + UMP C9H11N2O9P  (cytosol)
   Genes: ABAYE_RS15855

16. CTP synthase (glutamine) (CTPS2), EC 6.3.4.2
   ATP C10H12N5O13P3 + L-Glutamine + H2O + UTP C9H11N2O15P3 => ADP C10H12N5O10P2 + CTP C9H12N3O14P3 + L-Glutamate + 2 H+ + Phosphate  (cytosol)
   Genes: pyrG [ABAYE_RS08660]

17. Ribonucleoside-diphosphate reductase (CDP) (RNDR3), EC 1.17.4.1
   CDP C9H12N3O11P2 + Reduced thioredoxin => DCDP C9H12N3O10P2 + H2O + Oxidized thioredoxin  (cytosol)
   Genes: ABAYE_RS15285 and ABAYE_RS15295

18. Cytidylate kinase (dCMP) (CYTK2), EC 2.7.4.13, 2.7.4.14, 2.7.4.25
   ATP C10H12N5O13P3 + DCMP C9H12N3O7P <=> ADP C10H12N5O10P2 + DCDP C9H12N3O10P2  (cytosol)
   Genes: ABAYE_RS10535

19. Nucleoside-diphosphate kinase (ATP:dCDP) (NDPK7), EC 2.7.4.6
   ATP C10H12N5O13P3 + DCDP C9H12N3O10P2 <=> ADP C10H12N5O10P2 + DCTP C9H12N3O13P3  (cytosol)
   Genes: ABAYE_RS16260

20. DCTP deaminase (DCTPD), EC 3.5.4.13
   DCTP C9H12N3O13P3 + H2O + H+ => DUTP C9H11N2O14P3 + Ammonium  (cytosol)
   Genes: ABAYE_RS15080

21. Nucleoside-diphosphate kinase (ATP:dUDP) (NDPK6), EC 2.7.4.6
   ATP C10H12N5O13P3 + DUDP C9H11N2O11P2 <=> ADP C10H12N5O10P2 + DUTP C9H11N2O14P3  (cytosol)
   Genes: ABAYE_RS16260

22. DUTP diphosphatase (DUTPDP), EC 3.6.1.-, 3.6.1.23, 3.6.1.9
   DUTP C9H11N2O14P3 + H2O => DUMP C9H11N2O8P + H+ + Diphosphate  (cytosol)
   Genes: ABAYE_RS15855 or ABAYE_RS14580

23. Uridylate kinase (dUMP) (URIDK2r), EC 2.7.4.13, 2.7.4.4, 2.7.4.9
   ATP C10H12N5O13P3 + DUMP C9H11N2O8P <=> ADP C10H12N5O10P2 + DUDP C9H11N2O11P2  (cytosol)
   Genes: ABAYE_RS05175

24. Thioredoxin reductase (NADPH) (TRDR), EC 1.8.1.9, 1.6.4.5
   H+ + Nicotinamide adenine dinucleotide phosphate - reduced + Oxidized thioredoxin => Nicotinamide adenine dinucleotide phosphate + Reduced thioredoxin  (cytosol)
   Genes: ABAYE_RS14635 or ABAYE_RS18170

25. Ribonucleoside-diphosphate reductase (UDP) (RNDR4), EC 1.17.4.1
   Reduced thioredoxin + UDP C9H11N2O12P2 => DUDP C9H11N2O11P2 + H2O + Oxidized thioredoxin  (cytosol)
   Genes: ABAYE_RS15285 and ABAYE_RS15295

26. DTMP kinase (DTMPK), EC 2.7.4.13, 2.7.4.12, 2.7.4.9
   ATP C10H12N5O13P3 + DTMP C10H13N2O8P <=> ADP C10H12N5O10P2 + DTDP C10H13N2O11P2  (cytosol)
   Genes: ABAYE_RS05175

27. Nucleoside-diphosphate kinase (ATP:dTDP) (NDPK4), EC 2.7.4.6
   ATP C10H12N5O13P3 + DTDP C10H13N2O11P2 <=> ADP C10H12N5O10P2 + DTTP C10H13N2O14P3  (cytosol)
   Genes: ABAYE_RS16260